Pathway: Steroid metabolism
Organism: Rattus norvegicus (Rat)

Class: Steroid metabolism

Member: Carbohydrate sulfotransferase 10, gene Chst10, UniProt O54702, EC 2.8.2.-
  3-O-{beta-D-GlcA-(1->[3)-alpha-D-Xyl-(1->3)-beta-D-GlcA-(1->](n)-4)-beta-D-Xyl-(1->4)-Rib-ol-P-Rib-ol-P-3-beta-D-GalNAc-(1->3)-beta-D-GlcNAc-(1->4)-O-6-P-alpha-D-Man}-L-Thr-[protein] + 3'-phosphoadenylyl sulfate => 3-O-{O-3-S-beta-D-GlcA-(1->[3)-alpha-D-Xyl-(1->3)-beta-D-GlcA-(1->](n)-4)-beta-D-Xyl-(1->4)-Rib-ol-P-Rib-ol-P-3-beta-D-GalNAc-(1->3)-beta-D-GlcNAc-(1->4)-O-6-P-alpha-D-Man}-L-Thr-[protein] + adenosine 3',5'-bisphosphate + H(+) [RHEA:68304] PMID:23723439
  17beta-estradiol 3-O-(beta-D-glucuronate) + 3'-phosphoadenylyl sulfate => 17beta-estradiol 3-O-(3-sulfo-beta-D-glucuronate) + adenosine 3',5'-bisphosphate + H(+) [RHEA:68696]
  17beta-estradiol 3-O-(beta-D-glucuronate) 17-sulfate + 3'-phosphoadenylyl sulfate => 17beta-estradiol 3-O-(3-sulfo-beta-D-glucuronate) 17-sulfate + adenosine 3',5'-bisphosphate + H(+) [RHEA:68660]
  17beta-estradiol 17-O-(beta-D-glucuronate) + 3'-phosphoadenylyl sulfate => 17beta-estradiol 17-O-(3-sulfo-beta-D-glucuronate) + adenosine 3',5'-bisphosphate + H(+) [RHEA:68664]
  16alpha,17beta-estriol 3-O-(beta-D-glucuronate) + 3'-phosphoadenylyl sulfate => 16alpha,17beta-estriol 3-O-(3-sulfo-beta-D-glucuronate) + adenosine 3',5'-bisphosphate + H(+) [RHEA:68668]
  16alpha,17beta-estriol 16-O-(beta-D-glucuronate) + 3'-phosphoadenylyl sulfate => 16alpha,17beta-estriol 16-O-(3-sulfo-beta-D-glucuronate) + adenosine 3',5'-bisphosphate + H(+) [RHEA:68672]
  16alpha,17beta-estriol 17-O-(beta-D-glucuronate) + 3'-phosphoadenylyl sulfate => 16alpha,17beta-estriol 17-O-(3-sulfo-beta-D-glucuronate) + adenosine 3',5'-bisphosphate + H(+) [RHEA:68700]
  estrone 3-O-(beta-D-glucuronate) + 3'-phosphoadenylyl sulfate => estrone 3-O-(3-sulfo-beta-D-glucuronate) + adenosine 3',5'-bisphosphate + H(+) [RHEA:68676]
  3alpha,20alpha-dihydroxy-5beta-pregnane 3-O-(beta-D-glucuronate) + 3'-phosphoadenylyl sulfate => 3alpha,20alpha-dihydroxy-5beta-pregnane 3-O-(3-sulfo-beta-D-glucuronate) + adenosine 3',5'-bisphosphate + H(+) [RHEA:68680]
  testosterone 17-O-(beta-D-glucuronate) + 3'-phosphoadenylyl sulfate => testosterone 17-O-(3-sulfo-beta-D-glucuronate) + adenosine 3',5'-bisphosphate + H(+) [RHEA:68684]
  3beta-androst-5-en-17-one 3-O-(beta-D-glucuronate) + 3'-phosphoadenylyl sulfate => 3beta-androst-5-en-17-one 3-O-(3-sulfo-beta-D-glucuronate) + adenosine 3',5'-bisphosphate + H(+) [RHEA:68688]
  3alpha,17alpha-dihydroxy-5beta-androstane-11-one-17beta-carboxylate 3-O-(beta-D-glucuronate) + 3'-phosphoadenylyl sulfate => 3alpha,17alpha-dihydroxy-5beta-androstane-11-one-17beta-carboxylate 3-O-(3-sulfo-beta-D-glucuronate) + adenosine 3',5'-bisphosphate + H(+) [RHEA:68692]
  3alpha-hydroxyetiocholan-17-one 3-O-(beta-D-glucuronate) + 3'-phosphoadenylyl sulfate => 3alpha-hydroxyetiocholan-17-one 3-O-(3-sulfo-beta-D-glucuronate) + adenosine 3',5'-bisphosphate + H(+) [RHEA:68704]
  Location: Golgi apparatus membrane; Single-pass type II membrane protein
  Evidence for the pathway: by similarity
Member: Cytochrome P450 2C11, gene Cyp2c11, UniProt P08683, EC 1.14.14.1
  an organic molecule + reduced [NADPH--hemoprotein reductase] + O2 => an alcohol + oxidized [NADPH--hemoprotein reductase] + H2O + H(+) [RHEA:17149] PMID:10491410, PMID:2434473
  testosterone + reduced [NADPH--hemoprotein reductase] + O2 => 2alpha,17beta-dihydroxyandrost-4-en-3-one + oxidized [NADPH--hemoprotein reductase] + H2O + H(+) [RHEA:65276] PMID:2434473
  testosterone + reduced [NADPH--hemoprotein reductase] + O2 => 16alpha,17beta-dihydroxyandrost-4-en-3-one + oxidized [NADPH--hemoprotein reductase] + H2O + H(+) [RHEA:53196] PMID:2434473
  (5Z,8Z,11Z,14Z)-eicosatetraenoate + reduced [NADPH--hemoprotein reductase] + O2 => (8R,9S)-epoxy-(5Z,11Z,14Z)-eicosatrienoate + oxidized [NADPH--hemoprotein reductase] + H2O + H(+) [RHEA:49884] PMID:10491410
  (5Z,8Z,11Z,14Z)-eicosatetraenoate + reduced [NADPH--hemoprotein reductase] + O2 => (8S,9R)-epoxy-(5Z,11Z,14Z)-eicosatrienoate + oxidized [NADPH--hemoprotein reductase] + H2O + H(+) [RHEA:49928] PMID:10491410
  (5Z,8Z,11Z,14Z)-eicosatetraenoate + reduced [NADPH--hemoprotein reductase] + O2 => (11R,12S)-epoxy-(5Z,8Z,14Z)-eicosatrienoate + oxidized [NADPH--hemoprotein reductase] + H2O + H(+) [RHEA:49880] PMID:10491410
  (5Z,8Z,11Z,14Z)-eicosatetraenoate + reduced [NADPH--hemoprotein reductase] + O2 => (11S,12R)-epoxy-(5Z,8Z,14Z)-eicosatrienoate + oxidized [NADPH--hemoprotein reductase] + H2O + H(+) [RHEA:49876] PMID:10491410
  (5Z,8Z,11Z,14Z)-eicosatetraenoate + reduced [NADPH--hemoprotein reductase] + O2 => (14R,15S)-epoxy-(5Z,8Z,11Z)-eicosatrienoate + oxidized [NADPH--hemoprotein reductase] + H2O + H(+) [RHEA:49860] PMID:10491410
  (5Z,8Z,11Z,14Z)-eicosatetraenoate + reduced [NADPH--hemoprotein reductase] + O2 => (14S,15R)-epoxy-(5Z,8Z,11Z)-eicosatrienoate + oxidized [NADPH--hemoprotein reductase] + H2O + H(+) [RHEA:49856] PMID:10491410
  (5Z,8Z,11Z,14Z,17Z)-eicosapentaenoate + reduced [NADPH--hemoprotein reductase] + O2 => 8,9-epoxy-(5Z,11Z,14Z,17Z)-eicosatetraenoate + oxidized [NADPH--hemoprotein reductase] + H2O + H(+) [RHEA:52168] PMID:15766564
  (5Z,8Z,11Z,14Z,17Z)-eicosapentaenoate + reduced [NADPH--hemoprotein reductase] + O2 => 11,12-epoxy-(5Z,8Z,14Z,17Z)-eicosatetraenoate + oxidized [NADPH--hemoprotein reductase] + H2O + H(+) [RHEA:52172] PMID:15766564
  (5Z,8Z,11Z,14Z,17Z)-eicosapentaenoate + reduced [NADPH--hemoprotein reductase] + O2 => 14,15-epoxy-(5Z,8Z,11Z,17Z)-eicosatetraenoate + oxidized [NADPH--hemoprotein reductase] + H2O + H(+) [RHEA:52176] PMID:15766564
  (5Z,8Z,11Z,14Z,17Z)-eicosapentaenoate + reduced [NADPH--hemoprotein reductase] + O2 => (17S,18R)-epoxy-(5Z,8Z,11Z,14Z)-eicosatetraenoate + oxidized [NADPH--hemoprotein reductase] + H2O + H(+) [RHEA:39783] PMID:15766564
  (5Z,8Z,11Z,14Z,17Z)-eicosapentaenoate + reduced [NADPH--hemoprotein reductase] + O2 => (17R,18S)-epoxy-(5Z,8Z,11Z,14Z)-eicosatetraenoate + oxidized [NADPH--hemoprotein reductase] + H2O + H(+) [RHEA:39779] PMID:15766564
  Cofactors: heme
  Location: Endoplasmic reticulum membrane; Peripheral membrane protein. Microsome membrane; Peripheral membrane protein
  Evidence for the pathway: curator inference (PMID:2434473)
Member: NADPH:adrenodoxin oxidoreductase, mitochondrial, gene Fdxr, UniProt P56522, EC 1.18.1.6
  2 reduced [adrenodoxin] + NADP(+) + H(+) = 2 oxidized [adrenodoxin] + NADPH [RHEA:42312] PMID:10525147
  2 reduced [2Fe-2S]-[ferredoxin] + NADP(+) + H(+) = 2 oxidized [2Fe-2S]-[ferredoxin] + NADPH [RHEA:20125]
  Cofactors: FAD
  Location: Mitochondrion inner membrane; Peripheral membrane protein
  Evidence for the pathway: experimental (PMID:10525147)
Member: 11-beta-hydroxysteroid dehydrogenase type 2, gene Hsd11b2, UniProt P50233, EC 1.1.1.-
  an 11beta-hydroxysteroid + NAD(+) => an 11-oxosteroid + NADH + H(+) [RHEA:53116] PMID:7649078
  corticosterone + NAD(+) => 11-dehydrocorticosterone + NADH + H(+) [RHEA:42204] PMID:7649078
  11beta,17beta-dihydroxyandrost-4-ene-3-one + NAD(+) => 17beta-hydroxyandrost-4-ene-3,11-dione + NADH + H(+) [RHEA:69368]
  11beta-hydroxyandrost-4-ene-3,17-dione + NAD(+) => androst-4-ene-3,11,17-trione + NADH + H(+) [RHEA:69408]
  7-oxocholesterol + NADPH + H(+) => 7beta-hydroxycholesterol + NADP(+) [RHEA:68656]
  Regulation: Inhibited by glycyrrhetinic acid (By similarity). Induced by progesterone, through the Ihh signaling pathway (By similarity).
  Location: Microsome. Endoplasmic reticulum
  Function: Catalyzes the conversion of biologically active 11beta-hydroxyglucocorticoids (11beta-hydroxysteroid) such as corticosterone, to inactive 11-ketoglucocorticoids (11-oxosteroid) such as 11-dehydrocorticosterone, in the presence of NAD(+) (PubMed:7649078). Functions as a dehydrogenase (oxidase), thereby decreasing the concentration of active glucocorticoids, thus protecting the nonselective mineralocorticoid receptor from occupation by glucocorticoids (PubMed:34028587, PubMed:7649078). Plays an important role in maintaining glucocorticoids balance during preimplantation and protects the fetus from excessive maternal corticosterone exposure (PubMed:34028587). Catalyzes the oxidation of 11beta-hydroxytestosterone (11beta,17beta-dihydroxyandrost-4-ene-3-one) to 11-ketotestosterone (17beta-hydroxyandrost-4-ene-3,11-dione), a major bioactive androgen (By similarity). Catalyzes the conversion of 11beta-hydroxyandrostenedione (11beta-hydroxyandrost-4-ene-3,17-dione) to 11-ketoandrostenedione (androst-4-ene-3,11,17-trione), which can be further metabolized to 11-ketotestosterone (By similarity). Converts 7-beta-25-dihydroxycholesterol to 7-oxo-25-hydroxycholesterol in vitro (By similarity). 7-beta-25-dihydroxycholesterol (not 7-oxo-25-hydroxycholesterol) acts as a ligand for the G protein-coupled receptor (GPCR) Epstein-Barr virus-induced gene 2 (EBI2) and may thereby regulate immune cell migration (By similarity). Catalyzes the conversion of 7-beta-hydroxycholesterol into 7-ketocholesterol (7-oxocholesterol), a precursor of 7-keto,27-hydroxycholesterol, which activates smoothened (SMO) and the smoothened signaling pathway (By similarity).
  Evidence for the pathway: curator inference
Member: 3-hydroxyacyl-CoA dehydrogenase type-2, gene Hsd17b10, UniProt O70351, EC 1.1.1.35, 1.1.1.62, 1.1.1.239, 1.1.1.178, 1.1.1.53, 1.1.1.159
  a (3S)-3-hydroxyacyl-CoA + NAD(+) <=> a 3-oxoacyl-CoA + NADH + H(+) [RHEA:22432]
  (2S,3S)-3-hydroxy-2-methylbutanoyl-CoA + NAD(+) => 2-methyl-3-oxobutanoyl-CoA + NADH + H(+) [RHEA:13281]
  testosterone + NAD(+) => androst-4-ene-3,17-dione + NADH + H(+) [RHEA:14929]
  17beta-hydroxy-5alpha-androstan-3-one + NADH + H(+) => 5alpha-androstane-3alpha,17beta-diol + NAD(+) [RHEA:42004]
  17beta-estradiol + NAD(+) => estrone + NADH + H(+) [RHEA:24612]
  cholate + NAD(+) => 3alpha,12alpha-dihydroxy-7-oxo-5beta-cholanate + NADH + H(+) [RHEA:19409]
  (3S)-3-hydroxybutanoyl-CoA + NAD(+) <=> acetoacetyl-CoA + NADH + H(+) [RHEA:30799]
  (3S)-hydroxyoctanoyl-CoA + NAD(+) <=> 3-oxooctanoyl-CoA + NADH + H(+) [RHEA:31195]
  (3S)-hydroxyhexadecanoyl-CoA + NAD(+) <=> 3-oxohexadecanoyl-CoA + NADH + H(+) [RHEA:31159]
  17beta-hydroxy-5alpha-androstan-3-one + NAD(+) => 5alpha-androstan-3,17-dione + NADH + H(+) [RHEA:41992]
  5alpha-pregnan-20beta-ol-3-one + NAD(+) => 5alpha-pregnane-3,20-dione + NADH + H(+) [RHEA:42008]
  3alpha-hydroxy-5alpha-pregnan-20-one + NAD(+) => 5alpha-pregnane-3,20-dione + NADH + H(+) [RHEA:41980]
  cortisone + NAD(+) => 17alpha-hydroxypregn-4-en-3,11,20-trione-21-al + NADH + H(+) [RHEA:42016]
  11-dehydrocorticosterone + NAD(+) => pregn-4-ene-3,11,20,21-tetraone + NADH + H(+) [RHEA:42020]
  cortisol + NAD(+) => 11beta,17alpha-dihydroxypregn-4-ene-3,20,21-trione + NADH + H(+) [RHEA:42012]
  chenodeoxycholate + NAD(+) => 7-oxolithocholate + NADH + H(+) [RHEA:42036]
  ursodeoxycholate + NAD(+) => 7-oxolithocholate + NADH + H(+) [RHEA:42028]
  3beta,7beta-dihydroxy-5beta-cholan-24-oate + NAD(+) => 3beta-hydroxy-7-oxo-5beta-cholan-24-oate + NADH + H(+) [RHEA:42024]
  Location: Mitochondrion. Mitochondrion matrix, mitochondrion nucleoid
  Evidence for the pathway: by similarity
Member: 17-beta-hydroxysteroid dehydrogenase type 3, gene Hsd17b3, UniProt O54939, EC 1.1.1.62, 1.1.1.64
  a 17-oxo steroid + NADPH + H(+) => a 17beta-hydroxy steroid + NADP(+) [RHEA:69284]
  androst-4-ene-3,17-dione + NADPH + H(+) => testosterone + NADP(+) [RHEA:14981]
  estrone + NADPH + H(+) => 17beta-estradiol + NADP(+) [RHEA:24616]
  3beta-hydroxyandrost-5-en-17-one + NADPH + H(+) => androst-5-en-3beta,17beta-diol + NADP(+) [RHEA:46628]
  5alpha-androstan-3,17-dione + NADPH + H(+) => 17beta-hydroxy-5alpha-androstan-3-one + NADP(+) [RHEA:42120]
  androsterone + NADPH + H(+) => 5alpha-androstane-3alpha,17beta-diol + NADP(+) [RHEA:42156]
  3beta-hydroxy-5alpha-androstan-17-one + NADPH + H(+) => 5alpha-androstane-3beta,17beta-diol + NADP(+) [RHEA:53480]
  androst-4-ene-3,11,17-trione + NADPH + H(+) => 17beta-hydroxyandrost-4-ene-3,11-dione + NADP(+) [RHEA:53484]
  11beta-hydroxyandrost-4-ene-3,17-dione + NADPH + H(+) => 11beta,17beta-dihydroxyandrost-4-ene-3-one + NADP(+) [RHEA:53488]
  Location: Endoplasmic reticulum
  Function: Catalyzes the conversion of 17-oxosteroids to 17beta-hydroxysteroids. Favors the reduction of androstenedione to testosterone. Testosterone is the key androgen driving male development and function (By similarity). Uses NADPH while the two other EDH17B enzymes use NADH. Androgens such as epiandrosterone, dehydroepiandrosterone, androsterone and androstanedione are accepted as substrates and reduced at C-17. Can reduce 11-ketoandrostenedione as well as 11beta-hydroxyandrostenedione at C-17 to the respective testosterone forms (By similarity). Plays a role in the rate-limiting-step for the maximum level of testosterone production by the testis but does not affect basal testosterone production (By similarity).
  Evidence for the pathway: by similarity
Member: 3 beta-hydroxysteroid dehydrogenase/Delta 5-->4-isomerase type 1, gene Hsd3b1, UniProt P22071, EC 1.1.1.145, 1.1.1.270, 1.1.1.210, 5.3.3.1
  a 3beta-hydroxy-Delta(5)-steroid + NAD(+) = a 3-oxo-Delta(5)-steroid + NADH + H(+) [RHEA:24076] PMID:1537836
  pregnenolone + NAD(+) = pregn-5-ene-3,20-dione + NADH + H(+) [RHEA:43924] PMID:1537836, PMID:1985917
  3beta-hydroxyandrost-5-en-17-one + NAD(+) = androst-5-ene-3,17-dione + NADH + H(+) [RHEA:43932] PMID:1537836
  androst-5-en-3beta,17beta-diol + NAD(+) = 17beta-hydroxy-androst-5-en-3-one + NADH + H(+) [RHEA:56932] PMID:1537836, PMID:1985917
  a 3beta-hydroxysteroid + NADP(+) = a 3-oxosteroid + NADPH + H(+) [RHEA:34787] PMID:1537836
  5alpha-androstane-3beta,17beta-diol + NADP(+) = 17beta-hydroxy-5alpha-androstan-3-one + NADPH + H(+) [RHEA:16297] PMID:1537836
  3beta-hydroxy-5alpha-androstan-17-one + NADP(+) = 5alpha-androstan-3,17-dione + NADPH + H(+) [RHEA:56916] PMID:1537836
  a 3-oxo-Delta(5)-steroid = a 3-oxo-Delta(4)-steroid [RHEA:14709] PMID:1537836
  pregn-5-ene-3,20-dione = progesterone [RHEA:43928] PMID:1537836
  androst-5-ene-3,17-dione = androst-4-ene-3,17-dione [RHEA:43936] PMID:1537836
  17beta-hydroxy-androst-5-en-3-one = testosterone [RHEA:56936] PMID:1537836
  5alpha-androstane-3beta,17beta-diol + NAD(+) = 17beta-hydroxy-5alpha-androstan-3-one + NADH + H(+) [RHEA:42184]
  Location: Endoplasmic reticulum membrane; Single-pass membrane protein. Mitochondrion membrane; Single-pass membrane protein
  Function: A bifunctional enzyme responsible for the oxidation and isomerization of 3beta-hydroxy-Delta(5)-steroid precursors to 3-oxo-Delta(4)-steroids, an essential step in steroid hormone biosynthesis. Specifically catalyzes the conversion of pregnenolone to progesterone, dehydroepiandrosterone (DHEA) to 4-androstenedione, and androstenediol to testosterone (PubMed:1537836, PubMed:1985917). Additionally, catalyzes the interconversion between 3beta-hydroxy and 3-oxo-5alpha-androstane steroids controlling the bioavalability of the active forms. Specifically converts dihydrotestosterone to its inactive form 5alpha-androstanediol, that does not bind androgen receptor/AR. Also converts androstanedione, a precursor of testosterone and estrone, to epiandrosterone (PubMed:1537836). Expected to use NAD(+) as preferred electron donor for the 3beta-hydroxy-steroid dehydrogenase activity and NADPH for the 3-ketosteroid reductase activity (Probable).
  Evidence for the pathway: experimental (PMID:1537836)
Member: NADPH-dependent 3-keto-steroid reductase Hsd3b5, gene Hsd3b5, UniProt P27364, EC 1.1.1.270, 1.1.1.210
  a 3beta-hydroxysteroid + NADP(+) = a 3-oxosteroid + NADPH + H(+) [RHEA:34787] PMID:1537836
  5alpha-androstane-3beta,17beta-diol + NADP(+) = 17beta-hydroxy-5alpha-androstan-3-one + NADPH + H(+) [RHEA:16297] PMID:1537836
  3beta-hydroxy-5alpha-androstan-17-one + NADP(+) = 5alpha-androstan-3,17-dione + NADPH + H(+) [RHEA:56916] PMID:1537836
  Location: Endoplasmic reticulum membrane; Single-pass membrane protein. Mitochondrion membrane; Single-pass membrane protein
  Evidence for the pathway: experimental (PMID:1537836)
